Target: TMEM259
Organism: Homo sapiens
Identifier: Q4ZIN3
Protein name: Membralin

Regulation collected from pathway and interaction resources:
ADRB2 (Beta-2 adrenergic receptor) acts on TMEM259 [Cellinker; PMID 23798571]
AR (Androgen receptor) regulates transcription of TMEM259 [HTRIdb; PMID 20610535]
Binding partners, no direction known: ARSL [HPRD, SPIKE; PMID 16169070, 17145710]

Intercellular roles and location: adhesion, cell adhesion, intracellular, plasma membrane, transmembrane